Relations of Homo sapiens ITPRIPL1 in Comparative Toxicogenomics Database, through Pathway Commons

ITPRIPL1 is affected by (-)-demecolcine [PMID 23649840]; Vincristine [PMID 23649840]; all-trans-retinoic acid [PMID 33167477]; benzo[a]pyrene [PMID 22610609, 26238291, 27195522]; bisphenol A [PMID 25181051, 33670352, 34947998]; dioxygen [PMID 26516004]; entinostat [PMID 27188386]; formaldehyde [PMID 23649840]; leflunomide [PMID 28988120]; quercetin [PMID 21632981]; thimerosal [PMID 27188386]; urethane [PMID 28818685].